Drug: Sodium gualenate hydrate (JAN)
KEGG drug D02706
Also called: Azulene sulfonate sodium hydrate; Sodium guaiazulene sulfonate; Azunol (TN)

[Properties]
  Formula: C15H17O3S. Na. H2O
  Exact mass: 318.0902
  Mol weight: 318.3637

[Efficacy]
  Anti-inflammatory, Anti-ulcerative

[Class]
  Anti-inflammatory
  DG01504  Nonsteroidal anti-inflammatory drug (NSAID)
  Gastrointestinal agent
  DG01975  Agents for peptic ulcer
  DG02008  Gastric mucosal protectant

[Classification]
  Anatomical Therapeutic Chemical (ATC) classification > S SENSORY ORGANS > S01 OPHTHALMOLOGICALS > S01X OTHER OPHTHALMOLOGICALS > S01XA Other ophthalmologicals > S01XA01 Guaiazulen
  Therapeutic category of drugs in Japan > 1  Agents affecting nervous system and sensory organs > 13  Agents affecting sensory organs > 131  Ophthalmic agents > 1319  Others
  Therapeutic category of drugs in Japan > 2  Agents affecting individual organs > 22  Respiratory organ agents > 226  Gargles > 2260  Gargles
  Therapeutic category of drugs in Japan > 2  Agents affecting individual organs > 23  Digestive organ agents > 232  Peptic ulcer agents > 2323  Azulenes
  Therapeutic category of drugs in Japan > 2  Agents affecting individual organs > 23  Digestive organ agents > 239  Miscellaneous > 2399  Others
  Classification of Japanese OTC drugs > Agents for digestive organs > 10 Antacids
  Classification of Japanese OTC drugs > Agents for respiratory organs > 27 Gargles
  Classification of Japanese OTC drugs > Agents for ophthalmologic use > 62 General eye drops
  Classification of Japanese OTC drugs > Agents for dental and stomatological use > 73 Stomatologic and laryngologic remedies (incl. toche without claims for cough and phlegm)
  Classification of Japanese OTC drugs > Agents for dental and stomatological use > 74 Stomatitis remedies
  Risk category of Japanese OTC drugs > Third-class OTC drugs > Inorganic and organic chemicals > Sodium gualenate hydrate
  Risk category of Japanese OTC drugs > Third-class OTC drugs > Inorganic and organic chemicals > Sodium gualenate
  Drug groups > Anti-inflammatory > DG01504  Nonsteroidal anti-inflammatory drug (NSAID) > DG01149  Guaiazulen
  Drug groups > Gastrointestinal agent > DG01975  Agents for peptic ulcer > DG02008  Gastric mucosal protectant
  Drug groups > Gastrointestinal agent > DG01975  Agents for peptic ulcer > DG01149  Guaiazulen
  Drug classes > Anti-inflammatory > DG01504  Nonsteroidal anti-inflammatory drug (NSAID)

[Comment]
  Therapeutic category: 1319 2260 2323 2399
  ATC code: S01XA01
  Chemical structure group: DG01149
  Product (DG01149): D01037<JP> D02075<JP> D02706<JP>
  Product (mixture): D04344<JP> D04363<JP>

[Cross-references]
  CAS: 116277-75-9
  PubChem: 17396873
  LigandBox: D02706
